MNXR115058: alkylglycerophosphate 2-O-acetyltransferase

Reaction: acetyl-CoA + a 1-alkyl-sn-glycerol 3-phosphate = CoA + a 1-alkyl-2-acetyl-sn-glycero 3-phosphate
Not balanced or not checked.
Compounds:
- acetyl-CoA (MNXM1104266; chebi:57288), C23H34N7O17P3S, charge -4, SMILES CC(=O)SCCNC(=O)CCNC(=O)[C@H](O)C(C)(C)COP(=O)([O-])OP(=O)([O-])OC[C@H]1O[C@@H](N2C=NC3=C2N=CN=C3N)[C@H](O)[C@@H]1OP(=O)([O-])[O-]
- a 1-alkyl-sn-glycerol 3-phosphate (MNXM730105; metacycM:1-Alkyl-sn-glycerol-3-phosphates), C4H8O6P*, charge -2, SMILES [*]COC[C@@H](O)COP(=O)([O-])[O-]
- CoA (MNXM727276; chebi:57287), C21H32N7O16P3S, charge -4, SMILES CC(C)(COP(=O)([O-])OP(=O)([O-])OC[C@H]1O[C@@H](N2C=NC3=C2N=CN=C3N)[C@H](O)[C@@H]1OP(=O)([O-])[O-])[C@@H](O)C(=O)NCCC(=O)NCCS
- a 1-alkyl-2-acetyl-sn-glycero 3-phosphate (MNXM733111; metacycM:1-Alkyl-2-acetyl-sn-glycero-3-phosphates), C6H10O7P*, charge -2, SMILES [*]COC[C@H](COP(=O)([O-])[O-])OC(C)=O
EC numbers: 2.3.1.105 (alkylglycerophosphate 2-O-acetyltransferase)

The same reaction in each source database:
- MetaCyc 2.3.1.105-RXN: acetyl-CoA + a 1-alkyl-sn-glycerol 3-phosphate => coenzyme A + a 1-alkyl-2-acetyl-sn-glycero 3-phosphate
